Pathway for the biosynthesis of mycobacterial arabinogalactan
Galactosyl Transferases in Mycobacterial Cell Wall Synthesis . Martina Beláňová, et al. J Bacteriol. 2008 Feb;190(3):1141-1145. PMC2223555, F1

Pathway for the biosynthesis of mycobacterial arabinogalactan. The sequence of reactions is based on identification of GL-1 through GL-5 and the lipid-linked arabinogalactan polymer in cell-free systems containing mycobacterial membranes and cell wall fractions (-, ). GlcNAc-1-P transferase WecA (Rv1302) is proposed to be responsible for step 1 (); the rhamnosyl transferase WbbL (Rv3265) catalyzes step 2 (). Subsequent reaction 3 and/or 4 is proposed in this study and previously () to be catalyzed by Rv3782. Step 6 represents a series of galactofuranosyl additions catalyzed by Rv3808c. Several arabinosyl transferases involved in reactions under step 7 have been described, such as the Emb proteins (), AftA (), and AftB ().
